mhpD (2-keto-4-pentenoate hydratase, P77608), Escherichia coli K-12
============================================================

Lipid metabolism enzyme curated in SwissLipids (SLP:000001886). Curated reactions: 1.

- (2Z)-2-hydroxypenta-2,4-dienoate + H2O => (S)-4-hydroxy-2-oxopentanoate [RHEA:22582]